Pathway figure: The effect of chronic oxidative stress on the insulin signaling pathway
Paper: OXIDATIVE STRESS, INSULIN SIGNALING AND DIABETES. Justin L. Rains, et al. Free Radic Biol Med. ;50(5):567-575. PMC3557825, F1
Possible Homo sapiens genes, matched automatically to the figure's text: ARNT, RELA, HIF1A, FOSL1, THRB, SLC2A1, PIK3R3, IL6, RELB, AKT2, JUND, FOSL2, THRA, PIK3CG, JUN, JUNB, FOSB, AKT1, PIK3R6, CCL2, FOS, REL, PIK3R4, PIK3CA, PIK3R5, AKT3, IRS1, PIK3CD, NFKB1, NFKB2, TNF, PIK3CB

Caption: Schematic of the effect of chronic oxidative stress on the insulin signaling pathway.
